UMP biosynthesis via de novo pathway in Aquifex aeolicus (strain VF5)

Class: Pyrimidine metabolism

Member: Putative dihydroorotate dehydrogenase A (fumarate), gene pyrD (aq_046), UniProt O66461, EC 1.3.98.1
  (S)-dihydroorotate + fumarate = orotate + succinate [RHEA:30059]
  Cofactors: FMN
  Location: Cytoplasm

Sub-pathway: (S)-dihydroorotate from bicarbonate
Step 1 of 3: Carbamoyl phosphate synthase small chain, gene carA (aq_410), UniProt O66727, EC 6.3.5.5
  hydrogencarbonate + L-glutamine + 2 ATP + H2O = carbamoyl phosphate + L-glutamate + 2 ADP + phosphate + 2 H(+) [RHEA:18633]
  L-glutamine + H2O = L-glutamate + NH4(+) [RHEA:15889]
  Evidence for the pathway: by sequence model
Step 1 of 3: Carbamoyl phosphate synthase large chain, N-terminal section, gene carB1 (aq_2101), UniProt O67869, EC 6.3.4.16, 6.3.5.5
  hydrogencarbonate + L-glutamine + 2 ATP + H2O = carbamoyl phosphate + L-glutamate + 2 ADP + phosphate + 2 H(+) [RHEA:18633]
  hydrogencarbonate + NH4(+) + 2 ATP = carbamoyl phosphate + 2 ADP + phosphate + 2 H(+) [RHEA:18029]
  Cofactors: Mg(2+), Mn(2+)
  Function: Large subunit of the glutamine-dependent carbamoyl phosphate synthetase (CPSase). CPSase catalyzes the formation of carbamoyl phosphate from the ammonia moiety of glutamine, carbonate, and phosphate donated by ATP, constituting the first step of 2 biosynthetic pathways, one leading to arginine and/or urea and the other to pyrimidine nucleotides. The large subunit (synthetase) binds the substrates ammonia (free or transferred from glutamine from the small subunit), hydrogencarbonate and ATP and carries out an ATP-coupled ligase reaction, activating hydrogencarbonate by forming carboxy phosphate which reacts with ammonia to form carbamoyl phosphate.
  Evidence for the pathway: by similarity
Step 1 of 3: Carbamoyl phosphate synthase large chain, C-terminal section, gene carB2 (aq_1172), UniProt O67233, EC 6.3.4.16, 6.3.5.5
  hydrogencarbonate + L-glutamine + 2 ATP + H2O = carbamoyl phosphate + L-glutamate + 2 ADP + phosphate + 2 H(+) [RHEA:18633]
  hydrogencarbonate + NH4(+) + 2 ATP = carbamoyl phosphate + 2 ADP + phosphate + 2 H(+) [RHEA:18029]
  Cofactors: Mg(2+), Mn(2+)
  Evidence for the pathway: by similarity
Step 2 of 3: Aspartate carbamoyltransferase catalytic subunit, gene pyrB (aq_409), UniProt O66726, EC 2.1.3.2
  carbamoyl phosphate + L-aspartate = N-carbamoyl-L-aspartate + phosphate + H(+) [RHEA:20013]
  Evidence for the pathway: by sequence model
Step 3 of 3: Dihydroorotase, gene pyrC (aq_806), UniProt O66990, EC 3.5.2.3
  (S)-dihydroorotate + H2O = N-carbamoyl-L-aspartate + H(+) [RHEA:24296] PMID:15381710, PMID:24314009
  Cofactors: Zn(2+)
  Regulation: The monomer has very low activity by itself. Activated several thousandfold by formation of a complex with PyrB aspartate carbamoyltransferase (ATCase).
  Function: Catalyzes the reversible cyclization of carbamoyl aspartate to dihydroorotate.
  Evidence for the pathway: curator inference

Sub-pathway: UMP from orotate
Step 1 of 2: Orotate phosphoribosyltransferase, gene pyrE (aq_1907), UniProt O67742, EC 2.4.2.10
  orotidine 5'-phosphate + diphosphate = orotate + 5-phospho-alpha-D-ribose 1-diphosphate [RHEA:10380]
  Cofactors: Mg(2+)
  Evidence for the pathway: by sequence model
Step 2 of 2: Orotidine 5'-phosphate decarboxylase, gene pyrF (aq_1580), UniProt O67520, EC 4.1.1.23
  orotidine 5'-phosphate + H(+) = UMP + CO2 [RHEA:11596]
  Evidence for the pathway: by sequence model
